Pathway figure: Model for the steps in peripheral PG synthesis of Streptococcus pneumoniae in wild-type and Δpbp1a mutant strains
Paper: Suppression of a Deletion Mutation in the Gene Encoding Essential PBP2b Reveals a New Lytic Transglycosylase Involved in Peripheral Peptidoglycan Synthesis in Streptococcus pneumoniae D39. Ho-Ching Tiffany Tsui, et al. Mol Microbiol. ;100(6):1039-1065. PMC5063045, F12

Caption: Model for the steps in peripheral PG synthesis of Streptococcus pneumoniae in wild-type and Δpbp1a mutant strains. The model proposes that new anchored-glycan PG strand is synthesized primarily by PBP1a (TG) activity, that un-crosslinked strands with anhydro ends are released by the MltG endo-LT, and that released strands are primarily crosslinked into growing peripheral PG by a PBP2b TP activity, which depends on a PBP2b:RodA interaction. Accumulation of the new anchored-glycan strands and released-strands with an anhydro end are assumed to be toxic in mutants. In this model, MreCD and RodZ control PBP1a activity and/or localization, although they may also regulate MltG activity and/or localization (see Discussion). In Δpbp1a mutants, TG activity is provided by other Class A PBPs and MltG still cleaves anchored-glycan strands, along with PG hydrolases induced in amount by activation of the WalRK two-component regulatory system. In a Δpbp1a ΔmltG Δpbp2b mutant an alternative pathway is used that replaces MltG with WalRK-induced PG hydrolases. Evidence is presented that MltG(Y488D) has partial endo-LT activity, and the mltG(Y488D) mutation also induces WalRK TCS regulon expression. The model can account for the phenotypes of mutants presented in this paper. See Discussion for additional details.
